Pathway figure: Dereplication, Annotation, and Characterization of 74 Potential Antimicrobial Metabolites from Penicillium Sclerotiorum Using t-SNE Molecular Networks
Paper: Dereplication, Annotation, and Characterization of 74 Potential Antimicrobial Metabolites from Penicillium Sclerotiorum Using t-SNE Molecular Networks. Téo Hebra, et al. Metabolites. 2021 Jul;11(7):444. PMC8303670, F8

Caption: Summary of azaphilone modifications proposed as a metabolic pathway.
